MNXR182902: 1,2-diacyl-sn-glycerol 3-phosphate phosphohydrolase

Reaction: 1,2-diacyl-sn-glycerol 3-phosphate + H2O = 1,2-Diacyl-sn-glycerol + phosphate
Mass and charge balanced.
Compounds:
- 1,2-diacyl-sn-glycerol 3-phosphate (MNXM1107828; seedM:cpd11422), C5H5O8P*2, charge -2, SMILES [*]C(=O)OCC(COP(=O)([O-])[O-])OC([*])=O
- H2O (WATER; mnx:WATER), H2O, charge 0, SMILES [H]O[H]
- 1,2-Diacyl-sn-glycerol (MNXM738572; seedM:cpd19004), C5H6O5*2, charge 0, SMILES [*]C(=O)OCC(CO)OC([*])=O
- phosphate (MNXM9; chebi:43474), HO4P, charge -2, SMILES [H]OP(=O)([O-])[O-]

The same reaction in each source database:
- ModelSEED rxn39330 (1,2-diacyl-sn-glycerol 3-phosphate phosphohydrolase): H2O + 1,2-diacyl-sn-glycerol 3-phosphate = Phosphate + 1,2-Diacyl-sn-glycerol
